Curated chemical-gene interactions, Comparative Toxicogenomics Database
Organism: Felis catus

Interactions in context:
- the compound inhibits the reaction [Calcium results in increased phosphorylation of MYL9 protein] (PMID 11245615)
- the compound inhibits the reaction [Isoproterenol results in decreased activity of PTGFR protein] (PMID 1219628)

Compound: Propranolol (MeSH D011433)
